rga3
Schizosaccharomyces pombe, Gene Ontology annotations (PomBase)

Regulator gene: SPAC29A4.11, Rho-type GTPase-activating protein Rga3

Regulated targets (1):
- cdc42 (SPAC110.03), Rho family GTPase Cdc42: target of GTPase activator activity, direct assay, PMID 30279276
